Dialdehyde (cpd08489) in ModelSEED biochemistry

formula C21H25N2O4, charge 1, mass 368.0; SMILES C=C[C@@H](C=O)[C@H](C[C@@H]1[NH2+]CCc2c1[nH]c1ccccc21)/C(=C/O)C(=O)OC; InChIKey ZNZYKNKBJPZETN-WELNAUFTSA-O

KEGG C11678

Consumed in:
- Dialdehyde => Strictosidine aglycone (rxn04076)
- Dialdehyde => H2O + 4,21-Dehydrocorynantheine aldehyde (rxn04077)